A biochemical reaction

[Equation]
trans,trans-Farnesyl diphosphate + H2O <=> Avermitilol + Diphosphate

[Compounds]
  H2O (C00001, H2O)
  Diphosphate (C00013, H4P2O7)
  trans,trans-Farnesyl diphosphate (C00448, C15H28O7P2)
  Avermitilol (C20181, C15H26O)

[Substrate-product pairs]
  trans,trans-Farnesyl diphosphate / Avermitilol (RC02703)

[Pathways]
  Sesquiterpenoid and triterpenoid biosynthesis (map00909)

This reaction is (2E,6E)-farnesyl-diphosphate diphosphate-lyase (cyclizing, avermitilol-forming).
KEGG reaction R09896

[Enzymes]
  avermitilol synthase (EC 4.2.3.96)

[Orthologs]
  avermitilol synthase (tpc1, K18110)

[Cross-references]
  RHEA: 32026
